# Farnesol dehydrogenase (NAD+) (NAD(P)-binding Rossmann-fold superfamily protein, FLDH, UniProt B3H6K6)

Organism: Arabidopsis thaliana

## Reactions catalysed
2-trans,6-trans-Farnesal + NADH + Hydrogen Ion <=> Farnesol + NAD